Type: protein
Organism: Homo sapiens

Targets:
1. [this protein] up-regulates THR (protein family) by binding. PMID 9256431
2. [this protein] up-regulates the activity of THR (protein family) by binding. PMID 9256431
3. [this protein] up-regulates THRA by binding. PMID 9256431
4. [this protein] up-regulates THRB by binding. PMID 9256431

Regulator: TRIP11
Identifier: Q15643
Protein name: Thyroid receptor-interacting protein 11